Pathway: LPS lipid A biosynthesis
Organism: Nitratidesulfovibrio vulgaris (strain ATCC 29579 / DSM 644 / CCUG 34227 / NCIMB 8303 / VKM B-1760 / Hildenborough) (Desulfovibrio vulgaris)

Class: Bacterial outer membrane biogenesis

Member: Bifunctional protein GlmU, gene glmU (DVU_2668), UniProt Q728D5, EC 2.7.7.23, 2.3.1.157
  alpha-D-glucosamine 1-phosphate + acetyl-CoA = N-acetyl-alpha-D-glucosamine 1-phosphate + CoA + H(+) [RHEA:13725]
  N-acetyl-alpha-D-glucosamine 1-phosphate + UTP + H(+) = UDP-N-acetyl-alpha-D-glucosamine + diphosphate [RHEA:13509]
  Cofactors: Mg(2+)
  Location: Cytoplasm
  Function: Catalyzes the last two sequential reactions in the de novo biosynthetic pathway for UDP-N-acetylglucosamine (UDP-GlcNAc). The C-terminal domain catalyzes the transfer of acetyl group from acetyl coenzyme A to glucosamine-1-phosphate (GlcN-1-P) to produce N-acetylglucosamine-1-phosphate (GlcNAc-1-P), which is converted into UDP-GlcNAc by the transfer of uridine 5-monophosphate (from uridine 5-triphosphate), a reaction catalyzed by the N-terminal domain.
  Evidence for the pathway: by sequence model
Member: UDP-3-O-acylglucosamine N-acyltransferase, gene lpxD (DVU_2369), UniProt Q729I2, EC 2.3.1.191
  a UDP-3-O-[(3R)-3-hydroxyacyl]-alpha-D-glucosamine + a (3R)-hydroxyacyl-[ACP] = a UDP-2-N,3-O-bis[(3R)-3-hydroxyacyl]-alpha-D-glucosamine + holo-[ACP] + H(+) [RHEA:53836]
  Function: Catalyzes the N-acylation of UDP-3-O-acylglucosamine using 3-hydroxyacyl-ACP as the acyl donor. Is involved in the biosynthesis of lipid A, a phosphorylated glycolipid that anchors the lipopolysaccharide to the outer membrane of the cell.
  Evidence for the pathway: by sequence model
